EC 7.1.1.5, menaquinol oxidase (H+-transporting) (SABIO-RK enzyme)
Other names: menaquinol:O2 oxidoreductase (H+-transporting); cytochrome aa3-600 oxidase; cytochrome bd oxidase
Class: Translocases > Catalysing the translocation of hydrons > Linked to oxidoreductase reactions

Reactions measured:
- O2 + 2,3-Dimethylnaphthalene-1,4-diol <-> 2 H2O + 2,3-Dimethyl-1,4-naphthoquinone